Purine nucleotide biosynthesis in Escherichia coli O8 (strain IAI1)

Class: Purine metabolism

Regulator: HTH-type transcriptional repressor PurR, gene purR (ECIAI1_1710), UniProt B7M0L5
  Function: Is the main repressor of the genes involved in the de novo synthesis of purine nucleotides, regulating purB, purC, purEK, purF, purHD, purL, purMN and guaBA expression. PurR is allosterically activated to bind its cognate DNA by binding the purine corepressors, hypoxanthine or guanine, thereby effecting transcription repression.
